# CXCL1
Type: protein
Organism: Homo sapiens
Identifier: P09341
Protein name: Growth-regulated alpha protein

Curated causal relations that act on it:
1. FZD3 (Frizzled-3) up-regulates CXCL1 by binding.
  Evidence (PMID 14977528; Homo sapiens): In the non-canonical wnt pathway, frizzled uses galfaq or galfai and gbetagamma dimers to activate phospholipase c (plc), resulting in protein kinase c (pkc) activation and calcium mobilization that regulates the transcription factor nfat, and frizzled also signals through the small gtpases rho and rac to c-jun n-terminal kinase (jnk), which activates the ap1 transcription factor gpcrs signal through four relatively small families of galfa proteins (galfas, galfai/o, galfaq, and galfa12/13), and if fzd receptors are classic gpcrs, they should signal through one of these four galfa families.
  Evidence (PMID 17251915; Homo sapiens): In the non-canonical wnt pathway, frizzled uses galfaq or galfai and gbetagamma dimers to activate phospholipase c (plc), resulting in protein kinase c (pkc) activation and calcium mobilization that regulates the transcription factor nfat, and frizzled also signals through the small gtpases rho and rac to c-jun n-terminal kinase (jnk), which activates the ap1 transcription factor gpcrs signal through four relatively small families of galfa proteins (galfas, galfai/o, galfaq, and galfa12/13), and if fzd receptors are classic gpcrs, they should signal through one of these four galfa families.
2. SMO (Protein smoothened) up-regulates CXCL1 by binding.
  Evidence (PMID 16885213; Homo sapiens): We found that smo, by virtue of what appears to be constitutive activity, activates all members of the g(i) family but does not activate members of the g(s), g(q), and g(12) families.
3. CEBPD (CCAAT/enhancer-binding protein delta) increases the expression of CXCL1 by transcriptional regulation (indirect).
  Evidence (PMID 23028973; Mus musculus, macrophage): CEBPD activated in macrophages played a functional role in promoting the tube formation of endothelial cells and the migration and proliferation of synoviocytes. In vivo DNA binding assays and reporter assays showed that CEBPD up-regulated CCL20, CXCL1, IL23A and TNFAIP6 transcripts through direct binding to their promoter regions.
4. MTA1 (Metastasis-associated protein MTA1) increases the expression of CXCL1 by transcriptional regulation (indirect).
  Evidence (PMID 18719363; Homo sapiens, OVCAR-3 cell): Screening for the expression of angiogenic cytokines expressed by ovarian cancer cells revealed MTA1-mediated upregulation of the oncogenic and angiogenic cytokine GRO (growth-regulated oncogene, CXCL1).
5. Cyclopamine (chemical) down-regulates CXCL1 by chemical inhibition.
  Evidence (PMID 16885213; Homo sapiens): Cyclopamine and other inhibitors of hh signaling were found to inhibit smo coupling to gi in a manner consistent with inverse agonism.
6. hsa-miR-141-5p (microRNA) represses the expression of CXCL1 by post transcriptional regulation.
  Evidence (PMID 25349304; Homo sapiens, A-549 cell): MiR141 regulated expression of CXCL1 in lung cancer cells, whereas the luciferase test confirmed that CXCL1 is a target of miR141.  hese results of tumor models above demonstrated that miR141 has a potency to inhibit tumor progression through restraining the recruitment of Tregs by inhibiting the production of CXCL1.